Reaction: 2-oxoglutarate + Antibiotic JI-20Ba + H(+) = 6'-Oxo-G418 + L-glutamate
Mass and charge balanced.
Compounds:
- 2-oxoglutarate (MNXM1368744; chebi:16810), C5H4O5, charge -2, SMILES O=C([O-])CCC(=O)C(=O)[O-]
- Antibiotic JI-20Ba (MNXM163749; keggC:C21269), C20H41N5O9, charge 0, SMILES CN[C@@H]1[C@@H](O)[C@@H](O[C@@H]2[C@@H](O)[C@H](O[C@H]3O[C@H]([C@H](C)N)[C@@H](O)[C@H](O)[C@H]3N)[C@@H](N)C[C@H]2N)OC[C@]1(C)O
- H(+) (MNXM1; mnx:PROTON), H, charge 1, SMILES [H+]
- 6'-Oxo-G418 (MNXM163694; chebi:172916), C20H38N4O10, charge 0, SMILES CN[C@@H]1[C@@H](O)[C@@H](O[C@@H]2[C@@H](O)[C@H](O[C@H]3O[C@H](C(C)=O)[C@@H](O)[C@H](O)[C@H]3N)[C@@H](N)C[C@H]2N)OC[C@]1(C)O
- L-glutamate (MNXM741173; chebi:29985), C5H8NO4, charge -1, SMILES [NH3+][C@@H](CCC(=O)[O-])C(=O)[O-]

The same reaction in each source database:
- KEGG: 6'-Oxo-G418 + L-Glutamate <=> Antibiotic JI-20Ba + 2-Oxoglutarate

Names: antibiotic-JI-20Ba:2-oxoglutarate aminotransferase
EC numbers: 2.6.1.-
Source identifiers: KEGG R11298
MetaNetX MNXR114596
